# ZNF205 (zinc finger protein 205)

Organism: Homo sapiens
Source: CollecTRI
Content: signed transcription factor to target gene interactions collected from curated and text-mined resources

Repressed targets (2):
- MPV17L (MPV17 mitochondrial inner membrane protein like): ExTRI, NTNU curated; PMID 20231359, 22306510, 24380054
- MPV17 (mitochondrial inner membrane protein MPV17): GOA; PMID 20231359
